Organism: Homo sapiens
Source: CORUM
Cell line: in vitro
Purification: affinity technology
Reference: PMID 10523667

Subunits (3):
- RAN (RAN, member RAS oncogene family): GTP-binding nuclear protein Ran
- KPNA1 (karyopherin subunit alpha 1): Importin subunit alpha-5
- CSE1L (chromosome segregation 1 like): Exportin-2

Complex: CSE1L-KPNA1-RAN complex
The the return of importin alpha proteins from the nucleus into the cytoplasm is mediated by the nuclear export factor CSE1L (CAS), which binds to importin alpha proteins preferentially in the presence of RanGTP.
Synonyms: CAS-Importin alpha5-RanGTP complex
Functions: nucleus; cytoplasm; protein export from nucleus
